Protein: RTCB (RNA 2',3'-cyclic phosphate and 5'-OH ligase)
Organism: Homo sapiens
Source: PhosphoSitePlus regulatory sites
Protein type: EC 6.5.1.3
UniProt: Q9Y3I0

Modified sites with a known effect (3):
- Y306 phosphorylation: ASPEGQDyLKGMAAA | domain RtcB | function: molecular association, regulation | process: RNA splicing, inhibited; apoptosis, inhibited; signaling pathway regulation | protein binding: IRE1 (disrupted) | note: regulates IRE1-XBP1/RIDD signaling | PMID 35193953
- Y316 phosphorylation: GMAAAGNyAWVNRSS | domain RtcB | process: RNA splicing, inhibited | PMID 35193953
- Y475 phosphorylation: MEEAPESyKNVTDVV | domain RtcB | function: molecular association, regulation | process: RNA splicing, inhibited | other binding: Other (disrupted) | note: inhibits binding to GTP | PMID 35193953
